Relations of Homo sapiens MTREX in Comparative Toxicogenomics Database, through Pathway Commons
Pathway Commons computed the links between genes from records about chemicals. Many just mean that two genes share a chemical or a treatment in the cited papers.

MTREX has its expression controlled by FGF2 [PMID 37664457]; INS [PMID 28628672].
MTREX is affected by 17alpha-ethynylestradiol [PMID 18936297]; 2-methylcholine [PMID 21179406]; 3-isobutyl-1-methyl-7H-xanthine [PMID 28628672]; 5-azacytidine [PMID 20823114]; Arsenic Trioxide [PMID 20458559]; Lactic Acid [PMID 30851411]; Resveratrol [PMID 23557933]; Salinomycin [PMID 19682730]; aflatoxin B1 [PMID 27153756, 30157460]; aristolochic acid A [PMID 33212167]; bisphenol A [PMID 37567409]; bisphenol F [PMID 28628672]; copper(II) oxide [PMID 25470785]; deoxynivalenol [PMID 31863870, 35307453]; dexamethasone [PMID 28628672]; dicrotophos [PMID 28302478]; doxorubicin [PMID 29803840]; ethyl methanesulfonate [PMID 23649840]; formaldehyde [PMID 23649840, 27905399]; indometacin [PMID 28628672]; kojic acid [PMID 16595896]; methyl methanesulfonate [PMID 23649840]; paracetamol [PMID 21420995, 33387578]; perfluorooctanoic acid [PMID 26879310]; quercetin [PMID 21632981].
MTREX is affected by ribonucleotide; sodium arsenite [PMID 22714537, 33939924]; trichostatin A [PMID 28542535]; valproic acid [PMID 23179753, 27188386].
MTREX is in a complex with CAPRIN1.